EC 1.14.17.4: aminocyclopropanecarboxylate oxidase

Reaction catalysed:
- 1-aminocyclopropane-1-carboxylate + L-ascorbate + O2 = ethene + L-dehydroascorbate + hydrogen cyanide + CO2 + 2 H2O
Other names: 1-aminocyclopropane-1-carboxylate oxidase; ACC oxidase; ethylene-forming enzyme
Comments:
- Requires CO2 for activity.
- In the enzyme from plants, the ethylene has signaling functions such as stimulation of fruit-ripening.
Class: Oxidoreductases (EC 1.-.-.-) > Acting on paired donors, with incorporation or reduction of molecular oxygen. The oxygen incorporated need not be derived from O2 (EC 1.14.-.-) > With reduced ascorbate as one donor, and incorporation of one atom of oxygen (EC 1.14.17.-)
Rhea reactions: 1-aminocyclopropane-1-carboxylate + L-ascorbate + O2 = ethene + L-dehydroascorbate + hydrogen cyanide + CO2 + 2 H2O (RHEA:23640)
Cofactors recorded on its proteins: Fe cation (25), Fe(2+) (6), Cu(2+) (1)
Pathways recorded on its proteins:
- Alkene biosynthesis; ethylene biosynthesis via S-adenosyl-L-methionine; ethylene from S-adenosyl-L-methionine (31)

Swiss-Prot proteins (31 in 20 organisms):
- Actinidia deliciosa (Kiwi): ACO (P31237)
- Arabidopsis thaliana (Mouse-ear cress): ACO1 (Q9ZUN4), ACO2 (Q41931), At1g12010 (O65378), ACO4 (Q06588), At1g77330 (Q0WPW4)
- Brassica juncea (Indian mustard) (Sinapis juncea): ACO (Q09052)
- Cucumis melo (Muskmelon): ACO1 (Q04644), ACO3 (P54847)
- Dendrobium crumenatum (Tropical pigeon orchid): ACO (Q9ZQZ1)
- Dianthus caryophyllus (Carnation) (Clove pink): ACO (P31528)
- Dictyostelium discoideum (Social amoeba): aco (Q76NT9)
- Dictyostelium mucoroides (Slime mold): aco (A6BM06)
- Diospyros kaki (Kaki persimmon) (Diospyros chinensis): DK-ACO1 (Q8S932)
- Doritaenopsis sp. (Moth orchid): ACO1 (P31238), ACO2 (Q39705)
- Malus domestica (Apple) (Pyrus malus): Q00985, ACO2 (O48882)
- Musa acuminata (Banana) (Musa cavendishii): MAO1B (Q9FR99)
- Nicotiana tabacum (Common tobacco): ACO (Q43792)
- Oryza sativa subsp. indica (Rice): ACO1 (A2Z1W9)
- Oryza sativa subsp. japonica (Rice): ACO1 (Q0J1C1)
- Persea americana (Avocado): ACO (P19464)
- Petunia hybrida (Petunia): ACO1 (Q08506), ACO3 (Q08507), ACO4 (Q08508)
- Pisum sativum (Garden pea) (Lathyrus oleraceus): ACO (P31239)
- Prunus mume (Japanese apricot) (Armeniaca mume): ACO1 (Q9MB94)
- Solanum lycopersicum (Tomato) (Lycopersicon esculentum): ACO1 (P05116), ACO2 (P07920), ACO4 (P24157)
